2-hydroxy-3-carboxy-6-oxo-hepta-2,4-dienoate (cpd32913) in ModelSEED biochemistry

formula C8H6O6, charge -2, mass 198.132; SMILES CC(=O)/C=C/C(C(=O)[O-])=C(\O)C(=O)[O-]; InChIKey OZAOLWOHTADJOT-ZIMISOLQSA-L

MetaCyc CPD-19405

Formed in:
- O2 + 2,3-dihydroxy-4-toluate => H+ + 2-hydroxy-3-carboxy-6-oxo-hepta-2,4-dienoate (rxn40545, EC 1.13.11.M5)
Consumed in:
- H+ + 2-hydroxy-3-carboxy-6-oxo-hepta-2,4-dienoate => CO2 + 2-hydroxy-6-oxohepta-2,4-dienoate (rxn48316)